Organism: Homo sapiens
Source: CollecTRI
Content: signed transcription factor to target gene interactions collected from curated and text-mined resources

Targets with no sign in the literature, counted as activated by default (1):
- ETNK1 (ethanolamine kinase 1): ExTRI; PMID 16551612

Transcription factor: ZNF569 (zinc finger protein 569)
